DMTN (Homo sapiens): relations recorded in PhosphoSitePlus

DMTN has its phosphorylation controlled by MAPK1 [PMID 18088087, 19690332, 20058876, 20071362, 20886841, 21712546 and 12 more]; PRKACA [PMID 7615546, 14660664, 16472756].